arsenate:thioredoxin oxidoreductase
KEGG reaction R10927

## Equation
Arsenate ion + Thioredoxin <=> Arsenite + Thioredoxin disulfide + H2O

## Compounds
* H2O (C00001, H2O)
* Thioredoxin (C00342, C10H14N4O4S2R4)
* Thioredoxin disulfide (C00343, C10H12N4O4S2R4)
* Arsenite (C06697, AsO3)
* Arsenate ion (C11215, AsO4)

## Substrate-product pairs
* Thioredoxin / Thioredoxin disulfide (RC00013)

## Enzymes
* arsenate reductase (thioredoxin) (EC 1.20.4.4)
